Pathway figure: Transposable elements and their potential role in complex lung disorder
Paper: Transposable elements and their potential role in complex lung disorder. Muralidharan Sargurupremraj, et al. Respir Res. 2013;14(1):99-99. PMC3851442, Figure 2
Possible Homo sapiens genes, matched automatically to the figure's text: APC, TH, COPD

Caption: a. Life cycle of L1 retrotransposon. i) Transcription; L1 life cycle starts with the transcription of active L1 in the genome by recruitment of transcription factors, followed by polyadenylation and splicing to form L1 RNA, which is nuclear exported. ii) Translation; Active L1RNA codes for the ORF1 and ORF2 protein that binds with other retrotranscription competent L1 (RC-L1) RNA to form L1RNP (Ribonucleoprotein) complex, which is nuclear imported for retrotransposition. iii) Insertional events; results in DSBs by the activity of L1 ORF2 endonuclease followed by, iv) integration; lesions created by L1ORF2 activity is repaired and integrated in to the genome by TPRT. v) Heavy metals and other smoke particles can interact with L1 lifecycle either at the early stages by altering the methylation profile (epigenetic alteration) resulting in active L1 or at the late repair stages by impairing repair pathway resulting in somatic mutation accumulation (Granulated cells). b. Effect of somatic mutation accumulation on disease onset and exacerbation. Mutated somatic cells are recognized by the host system as foreign cells and are presented by antigen presenting cells (APCs) triggering a cascade of pathways involving T helper cells (Th) and cytotoxic T cells (Tc), which migrates to the infected site and releases various transmitters inducing cell death. Failure in effective efferocytosis results in aberrant remodeling of the structure and the characteristic onset of COPD. Mutant cells can interact with transcription factors to increase the release of cytokines and the consequent recruitment of inflammatory cells thereby destabilizing the immune balance and manifest the features of COPD.
